UDP-4-amino-D-fucose (cpd35603) in ModelSEED biochemistry

formula C15H24N3O15P2, charge -1, mass 548.313; SMILES C[C@H]1O[C@H](OP(=O)([O-])OP(=O)([O-])OC[C@H]2O[C@@H](n3ccc(=O)[nH]c3=O)[C@H](O)[C@@H]2O)[C@H](O)[C@@H](O)[C@H]1[NH3+]; InChIKey HZXAVZMSVAEUFS-ABVWGUQPSA-M

MetaCyc CPD-19695

Consumed in:
- ATP + 2-Oxoglutarate + UDP-4-amino-D-fucose <=> ADP + Phosphate + H+ + UDP-yelose (rxn46053)
- 2-Oxoglutarate + UDP-4-amino-D-fucose <=> L-Glutamate + UDP-4-oxo-6-deoxy-D-glucose (rxn48228)